Regulator: MED19 (mediator complex subunit 19)
Species: Homo sapiens
Database: CollecTRI2
Regulator class: transcription cofactor
Content: signed links from curated resources and from text mining of abstracts (ExTRI2); counts in brackets are statements of an increase or a decrease

Activated targets (20):
- ATG3 (autophagy related 3): ExTRI2; PMID 30161287
- AR (androgen receptor): ExTRI2 (3 up, 0 down); PMID 33513133, 37880276, 35184651
- MMP9 (matrix metallopeptidase 9): ExTRI2; PMID 28631286
- IL6 (interleukin 6): ExTRI2; PMID 35184651
- HSP90AA1 (heat shock protein 90 alpha family class A member 1): ExTRI2; PMID 35184651
- MAP1LC3A (microtubule associated protein 1 light chain 3 alpha): ExTRI2; PMID 30161287
- PPARG (peroxisome proliferator activated receptor gamma): ExTRI2; PMID 33027649
- MCL1 (MCL1 apoptosis regulator, BCL2 family member): ExTRI2; PMID 23076562
- EGFR (epidermal growth factor receptor): ExTRI2; PMID 30583076
- CCND1 (cyclin D1): ExTRI2 (4 up, 0 down); PMID 28631286, 24565852
- ATG5 (autophagy related 5): ExTRI2; PMID 30161287
- BMP2 (bone morphogenetic protein 2): ExTRI2; PMID 23276457
- TCF12 (transcription factor 12): ExTRI2; PMID 27572702
- MAOA (monoamine oxidase A): ExTRI2 (2 up, 0 down); PMID 33513133
- PCNA (proliferating cell nuclear antigen): ExTRI2; PMID 24565852
- CTNNB1 (catenin beta 1): ExTRI2; PMID 28631286
- SQSTM1 (sequestosome 1): ExTRI2; PMID 30161287
- WNT2 (Wnt family member 2): ExTRI2; PMID 28631286
- CCNB1 (cyclin B1): ExTRI2 (3 up, 0 down); PMID 24565852
- NR3C1 (nuclear receptor subfamily 3 group C member 1): ExTRI2; PMID 35184651

Repressed targets (7):
- BAX (BCL2 associated X, apoptosis regulator): ExTRI2; PMID 23076562
- CXCL11 (C-X-C motif chemokine ligand 11): ExTRI2 (0 up, 3 down); PMID 36512935
- PARP1 (poly(ADP-ribose) polymerase 1): ExTRI2; PMID 24565852
- HLA-S (major histocompatibility complex, class I, S (pseudogene)): ExTRI2; PMID 38001705
- HLA-A (major histocompatibility complex, class I, A): ExTRI2 (0 up, 2 down); PMID 38001705
- CASP3 (caspase 3): ExTRI2; PMID 24565852
- CBFA2T3 (CBFA2/RUNX1 partner transcriptional co-repressor 3): ExTRI2 (0 up, 2 down); PMID 27572702

Targets with no sign in the literature, given a positive sign by the database's default rules (10):
- IGF1R (insulin like growth factor 1 receptor): ExTRI2; PMID 28125713
- BID (BH3 interacting domain death agonist): ExTRI2; PMID 21871180
- CDH2 (cadherin 2): ExTRI2; PMID 28125713
- SNAI1 (snail family transcriptional repressor 1): ExTRI2; PMID 28125713
- CDH1 (cadherin 1): ExTRI2; PMID 28125713
- DCTN6 (dynactin subunit 6): ExTRI2; PMID 28125713
- ZEB2 (zinc finger E-box binding homeobox 2): ExTRI2; PMID 28125713
- CASP7 (caspase 7): ExTRI2; PMID 21871180
- VIM (vimentin): ExTRI2; PMID 28125713
- SNAI2 (snail family transcriptional repressor 2): ExTRI2; PMID 28125713
